superpathway of GDP-mannose-derived O-antigen building blocks biosynthesis

Source: MetaCyc pathway diagram

Processes:
1. 2-oxoglutarate + GDP-α-D-perosamine => glu + GDP-4-dehydro-α-D-rhamnose
   catalysed by: RfbE (needs or is activated by PLP, Mg2+)
2. D-glucopyranose 6-phosphate <=> F6P
   catalysed by: Pgi (inhibited by D-gluconate 6-phosphate); glucose-6-phosphate isomerase; cytosolic glucose-6-phosphate isomerase [cytoplasm]; SA-36; FruI; plastidic phosphoglucose isomerase [plastid]; PHI [amyloplast] (inhibited by Ni2+ [amyloplast], D-ribose 5-phosphate [amyloplast], D-gluconate 6-phosphate [amyloplast], Cd2+ [amyloplast], Hg2+ [amyloplast], Zn2+ [amyloplast], D-ribulose 5-phosphate [amyloplast], Sr2+ [amyloplast]); Pgi; Pgi (inhibited by phosphoenolpyruvate, D-gluconate 6-phosphate); PgiA (inhibited by β-D-fructose 1,6-bisphosphate, β-D-fructofuranose 1-phosphate, α-D-mannopyranose 6-phosphate)
3. F6P <=> D-mannopyranose 6-phosphate
   catalysed by: GDP-D-mannose pyrophosphorylase / phosphomannose isomerase; phosphomannose isomerase; ManA (needs or is activated by Zn2+) (inhibited by 5-phospho-D-arabinonohydroxamate); AlgA (needs or is activated by Mg2+, Mn2+, Co2+, Ni2+) (inhibited by L-dithiothreitol); PMI [cytoplasm] (inhibited by D-mannitol 1-phosphate [cytoplasm], 2-deoxy-6-phospho-D-gluconate [cytoplasm], D-erythrose 4-phosphate [cytoplasm], D-mannonate 6-phosphate [cytoplasm])
4. D-mannopyranose 6-phosphate <=> α-D-mannose 1-phosphate
   catalysed by: CpsG; phosphomannose mutase; AlgC; ManB; phosphomannomutase; phosphomannomutase (needs or is activated by α-glucose 1,6-bisphosphate)
5. H+ + α-D-mannose 1-phosphate + GTP => GDP-α-D-mannose + diphosphate
   catalysed by: AlgA (needs or is activated by Mn2+, Mg2+) (inhibited by L-dithiothreitol); GDP-D-mannose pyrophosphorylase; mannose-1-phosphate-guanyltransferase; GDP-D-mannose pyrophosphorylase / phosphomannose isomerase; GDP-D-glucose pyrophosphorylase / GDP-D-mannose pyrophosphorylase (GDP-mannose pyrophosphorylase β subunit, GDP-mannose pyrophosphorylase α subunit) (needs or is activated by Mg2+); CpsB
6. GDP-α-D-mannose => GDP-4-dehydro-α-D-rhamnose + H2O
   catalysed by: Gmd; RfbD; CanM; Gmd (needs or is activated by Ca2+, Mg2+, NADP+) (inhibited by GDP-L-fucose, GDP-α-D-glucose, p-chloromercuriphenylsulfonate); GDP-mannose 4,6-dehydratase
7. glu + GDP-4-dehydro-α-D-rhamnose => H+ + 2-oxoglutarate + H2O + 2-GDP-[(2S,3S,6R)-5-amino-6-methyl-3,6-dihydro-2H-pyran-3-ol]
   catalysed by: ColD
8. H+ + 2-GDP-[(2S,3S,6R)-5-amino-6-methyl-3,6-dihydro-2H-pyran-3-ol] => 2-GDP-[(2S,3S,6R)-5-imino-6-methyloxan-3-ol]
9. 2-GDP-[(2S,3S,6R)-5-imino-6-methyloxan-3-ol] + H2O => GDP-4-dehydro-3,6-dideoxy-α-D-mannose + ammonium
10. NAD(P)H + H+ + GDP-4-dehydro-3,6-dideoxy-α-D-mannose => NAD(P)+ + GDP-β-L-colitose
   catalysed by: ColC
11. GDP-4-dehydro-α-D-rhamnose + H+ + NAD(P)H => NAD(P)+ + GDP-α-D-rhamnose
   catalysed by: Rmd
12. GDP-4-dehydro-α-D-rhamnose + H+ + NADPH => NADP+ + GDP-β-L-fucose
   catalysed by: GDP-4-keto-6-deoxymannose-3,5-epimerase-4-reductase
13. GDP-4-dehydro-α-D-rhamnose + NAD(P)H + H+ => GDP-6-deoxy-α-D-talose + NAD(P)+
   catalysed by: Tld

Identifier: PWY-7323
